NXT1: pathway-derived functional interactions
Reactome functional interaction network. Organism: Homo sapiens.

NXT1 is acted on by [activation, same complex, shared input] AAAS, NDC1, NUP107, NUP133, NUP153, NUP155, NUP160, NUP188, NUP205, NUP210, NUP214, NUP35, NUP37, NUP42, NUP43, NUP50, NUP54, NUP58, NUP62, NUP85, NUP88, NUP93, NUP98, POM121, POM121C, RAE1, RANBP2, SEC13, SEH1L, TPR.
NXT1 is acted on by [activation] GLE1.
NXT1 is acted on by [catalysis, same complex, shared input] ALYREF, CASC3, CDC40, CHTOP, DHX38, EIF4A3, MAGOH, MAGOHB, NCBP1, NCBP2, POLDIP3, RBM8A, RNPS1, SARNP, SLU7, SRRM1, SRSF1, SRSF11, SRSF2, SRSF3, SRSF4, SRSF5, SRSF6, SRSF7, SRSF9, THOC1, THOC2, THOC3, THOC5, THOC6, THOC7, U2AF1, U2AF1L4, U2AF2, UPF3B, ZC3H11A.
NXT1 is acted on by [catalysis, shared input] DDX39A, DDX39B.
NXT1 is functionally linked, without direction, to [same complex] NXF1, NXF2.